STON2
Type: protein
Organism: Homo sapiens
Identifier: Q8WXE9
Protein name: Stonin-2

Targets:
- STON2 up-regulates the quantity of SYT1 by binding. PMID 26903854
- STON2 up-regulates the quantity of VAMP2 by binding. PMID 26903854